TAS2R10
Organism: Homo sapiens
Protein name: Taste receptor type 2 member 10

Ligands in cell-cell communication lists:
1. (-)-alpha-Narcotine: listed by MetaLinksDB; metabolite binding; score 908
2. (±)-alpha-Narcotine: listed by MetaLinksDB; metabolite binding; score 900
3. 2-Ethylpyrazine: listed by MetaLinksDB; metabolite binding; score 900
4. AGT (Angiotensinogen): listed by NicheNet v1; predicted
5. APLN (Apelin): listed by NicheNet v1; predicted
6. Amygdalin: listed by MetaLinksDB; metabolite binding; score 912
7. Arbutin: listed by MetaLinksDB; metabolite binding; score 900
8. C5 (Complement C5): listed by NicheNet v1; predicted
9. CCL19 (C-C motif chemokine 19): listed by NicheNet v1; predicted
10. CCL20 (C-C motif chemokine 20): listed by NicheNet v1; predicted
11. CCL21 (C-C motif chemokine 21): listed by NicheNet v1; predicted
12. CCL25 (C-C motif chemokine 25): listed by NicheNet v1; predicted
13. CCL27 (C-C motif chemokine 27): listed by NicheNet v1; predicted
14. CCL28 (C-C motif chemokine 28): listed by NicheNet v1; predicted
15. CCL5 (C-C motif chemokine 5): listed by NicheNet v1; predicted
16. CORT (Cortistatin): listed by NicheNet v1; predicted
17. CXCL10 (C-X-C motif chemokine 10): listed by NicheNet v1; predicted
18. CXCL11 (C-X-C motif chemokine 11): listed by NicheNet v1; predicted
19. CXCL12 (Stromal cell-derived factor 1): listed by NicheNet v1; predicted
20. CXCL13 (C-X-C motif chemokine 13): listed by NicheNet v1; predicted
21. CXCL16 (C-X-C motif chemokine 16): listed by NicheNet v1; predicted
22. CXCL2 (C-X-C motif chemokine 2): listed by NicheNet v1; predicted
23. CXCL3 (C-X-C motif chemokine 3): listed by NicheNet v1; predicted
24. CXCL5 (C-X-C motif chemokine 5): listed by NicheNet v1; predicted
25. CXCL6 (C-X-C motif chemokine 6): listed by NicheNet v1; predicted
26. CXCL9 (C-X-C motif chemokine 9): listed by NicheNet v1; predicted
27. Coumarin: listed by MetaLinksDB; metabolite binding; score 900
28. GAL (Galanin peptides): listed by NicheNet v1; predicted
29. INSL5 (Insulin-like peptide INSL5): listed by NicheNet v1; predicted
30. Isohumulone A: listed by MetaLinksDB; metabolite binding; score 900
31. NPY (Pro-neuropeptide Y): listed by NicheNet v1; predicted
32. PDYN (Proenkephalin-B): listed by NicheNet v1; predicted
33. PENK (Proenkephalin-A): listed by NicheNet v1; predicted
34. PF4 (Platelet factor 4): listed by NicheNet v1; predicted
35. PMCH (Pro-MCH): listed by NicheNet v1; predicted
36. PNOC (Prepronociceptin): listed by NicheNet v1; predicted
37. POMC (Pro-opiomelanocortin): listed by NicheNet v1; predicted
38. PPBP (Platelet basic protein): listed by NicheNet v1; predicted
39. PPY (Pancreatic polypeptide prohormone): listed by NicheNet v1; predicted
40. PYY (Peptide YY): listed by NicheNet v1; predicted
41. Quassin: listed by MetaLinksDB; metabolite binding; score 900
42. RLN3 (Relaxin-3): listed by NicheNet v1; predicted
43. SAA1 (Serum amyloid A-1 protein): listed by NicheNet v1; predicted
44. SST (Somatostatin): listed by NicheNet v1; predicted